Pathway figure: Nuclear Lamins: A Molecular Bridge Coupling Extracellular Mechanical Cues to Intranuclear Signal Transduction and Gene Regulation
Paper: Nuclear Lamins: A Molecular Bridge Coupling Extracellular Mechanical Cues to Intranuclear Signal Transduction and Gene Regulation. Shili Yang, et al. Int J Mol Sci. 2026 Apr;27(7). PMC13074085, F1

Caption: Schematic diagram of the core pathway of mechanosensation and signal transduction mediated by nuclear lamins
